Thioglycol (cpd00688) in ModelSEED biochemistry

formula C2H6OS, charge 0, mass 78.0; SMILES OCCS; InChIKey DGVVWUTYPXICAM-UHFFFAOYSA-N

Synonyms: 2-Mercaptoethanol; 2-mercaptoethanol; 2-sulfanylethan-1-ol; Mercaptoethanol; beta-mercaptoethanol; hydroxyethyl sulfide

KEGG C00928; MetaCyc 2-MERCAPTOETHANOL

Formed in:
- 2 GSH + 2-hydroxyethyldisulfide <=> Oxidized glutathione + 2 Thioglycol (rxn26362)
Consumed in:
- HCN + Thioglycol <=> H+ + Ethanol + Thiocyanate (rxn03524, EC 2.8.1.2)
- 2 Thioglycol => 2 GSH + 2-hydroxyethyldisulfide (rxn47153)